ribosomal protein S6 kinase A2
Class: enzyme
Family: RSK subfamily
Genes: human RPS6KA2; mouse Rps6ka2; rat Rps6ka2

Ligands:
- BI-D1870 (inhibitor, inhibition, family selective; pIC50 7.7; human; PMID 17040210)
- compound 25b [PMID: 22564207] (inhibitor, inhibition; pIC50 8.1; human; PMID 22564207)